ModelSEED biochemistry: transport reactions without an EC number (part 12 of 32)

5116 reactions.

Anthranilate [outside] <=> Anthranilate [inside]
  transport of 2-aminobenzoate [extraorganism-cytosol](passive), rxn12383; also called transport of 2-aminobenzoate (passive)
Phenylcarbinol [outside] <=> Phenylcarbinol [inside]
  transport of benzyl alcohol [extraorganism-cytosol](passive), rxn12384; also called transport of benzyl alcohol (passive)
H+ [outside] + Decanoate [third compartment] <=> H+ [inside] + Decanoate [inside]
  transport of decanoate [extraorganism-cytosol](secondary symport), rxn12385; also called transport of decanoate (secondary symport)
H+ [outside] + ddca [third compartment] <=> H+ [inside] + ddca [inside]
  transport of dodecanoate [extraorganism-cytosol](secondary symport), rxn12386; also called transport of dodecanoate (secondary symport)
H+ [outside] + Myristic acid [third compartment] <=> H+ [inside] + Myristic acid [inside]
  transport of tetradecanoate [extraorganism-cytosol](secondary symport), rxn12387; also called transport of tetradecanoate (secondary symport)
H+ [outside] + Palmitate [third compartment] <=> H+ [inside] + Palmitate [inside]
  transport of hexadecanoate [extraorganism-cytosol](secondary symport), rxn12388; also called transport of hexadecanoate (secondary symport)
H+ [outside] + cis-hexadec-7-enoate [third compartment] <=> H+ [inside] + cis-hexadec-7-enoate [inside]
  transport of cis-hexadec-7-enoate [extraorganism-cytosol](secondary symport), rxn12389; also called transport of cis-hexadec-7-enoate (secondary symport)
H+ [outside] + ocdca [third compartment] <=> H+ [inside] + ocdca [inside]
  transport of octadenoate [extraorganism-cytosol](secondary symport), rxn12390; also called transport of octadenoate (secondary symport)
H+ [outside] + Oleate [third compartment] <=> H+ [inside] + Oleate [inside]
  transport of cis-octadec-9-enoate [extraorganism-cytosol](secondary symport), rxn12391; also called transport of cis-octadec-9-enoate (secondary symport)
H+ [outside] + Valerate [third compartment] <=> H+ [inside] + Valerate [inside]
  transport of pentanoate [extraorganism-cytosol](secondary symport), rxn12392; dG'0 0.0 +/- 0.9 kcal/mol (Group contribution); also called transport of pentanoate (secondary symport)
H+ [outside] + Hexanoate [third compartment] <=> H+ [inside] + Hexanoate [inside]
  transport of hexanoate [extraorganism-cytosol](secondary symport), rxn12393; dG'0 0.0 +/- 1.1 kcal/mol (Group contribution); also called transport of hexanoate (secondary symport)
H+ [outside] + sorbate [third compartment] <=> H+ [inside] + sorbate [inside]
  transport of sorbate [extraorganism-cytosol](secondary symport), rxn12394; also called transport of sorbate (secondary symport)
H+ [outside] + octanoate [third compartment] <=> H+ [inside] + octanoate [inside]
  transport of octanoate [extraorganism-cytosol](secondary symport), rxn12395; also called transport of octanoate (secondary symport)
Caffeate [inside] <=> Caffeate [outside]
  transport of caffeate [extraorganism-periplasm](passive), rxn12396; also called DHCINM transport via diffusion; transport of caffeate (passive)
H+ [outside] + Caffeate [outside] <=> H+ [inside] + Caffeate [inside]
  transport of caffeate [periplasm-cytosol](secondary symport), rxn12397; also called transport of caffeate (secondary symport)
Chlorogenate [inside] <=> Chlorogenate [outside]
  transport of chlorogenate [extraorganism-periplasm](passive), rxn12398; also called transport of chlorogenate (passive)
H+ [outside] + Ferulaldehyde [third compartment] <=> H+ [inside] + Ferulaldehyde [inside]
  transport of coniferyl aldehyde [extraorganism-cytosol](secondary symport), rxn12399; also called transport of coniferyl aldehyde (secondary symport)
H+ [outside] + 4-Coumarate [third compartment] <=> H+ [inside] + 4-Coumarate [inside]
  transport of 4-coumarate [extraorganism-cytosol](secondary symport), rxn12400; also called transport of 4-coumarate (secondary symport)
SALC [outside] <=> SALC [inside]
  transport of salicylate [extraorganism-cytosol](passive), rxn12401; also called transport of salicylate (passive)
Octane [outside] <=> Octane [inside]
  transport of octane [extraorganism-cytosol](passive), rxn12402; also called transport of octane (passive)
H+ [outside] + Pimelate [third compartment] <=> H+ [inside] + Pimelate [inside]
  transport of pimelate [extraorganism-cytosol](secondary symport), rxn12403; also called transport of pimelate (secondary symport)
D-Aspartate [outside] <=> D-Aspartate [inside]
  D-Aspartic Acid transport reatcion, rxn12404; dG'0 0.0 +/- 1.0 kcal/mol (Group contribution); BiGG ASPDt, ASPDtex; also called D-Aspartate transport; transport of d-aspartate (passive)
(R)-3-Hydroxybutanoate [outside] <=> (R)-3-Hydroxybutanoate [inside]
  transport of (r)-3-hydroxybutanoate [extraorganism-cytosol](passive), rxn12405; dG'0 0.0 +/- 0.8 kcal/mol (Group contribution); also called transport of (r)-3-hydroxybutanoate (passive)
H+ [outside] + sebacate [third compartment] <=> H+ [inside] + sebacate [inside]
  transport of sebacate [extraorganism-cytosol](secondary symport), rxn12406; also called transport of sebacate (secondary symport)
4-Guanidinobutanoate [outside] <=> 4-Guanidinobutanoate [inside]
  transport of 4-guanidinobutanoate [extraorganism-cytosol](passive), rxn12407; also called transport of 4-guanidinobutanoate (passive)
benzylacetate [outside] <=> benzylacetate [inside]
  transport of benzylacetate [extraorganism-cytosol](passive), rxn12408; also called transport of benzylacetate (passive)
ethylsalicylate [outside] <=> ethylsalicylate [inside]
  transport of ethylsalicylate [extraorganism-cytosol](passive), rxn12409; also called transport of ethylsalicylate (passive)
Aspirin [outside] <=> Aspirin [inside]
  transport of salicylacetate [extraorganism-cytosol](passive), rxn12410; also called transport of salicylacetate (passive)
4-hydroxybenzylacetate [outside] <=> 4-hydroxybenzylacetate [inside]
  transport of 4-hydroxybenzylacetate [extraorganism-cytosol](passive), rxn12411; also called transport of 4-hydroxybenzylacetate (passive)
Dihydrocaffeic acid [outside] <=> Dihydrocaffeic acid [inside]
  transport of 3,4-dihydroxyphenylpropionate [extraorganism-cytosol](passive), rxn12412; also called transport of 3,4-dihydroxyphenylpropionate (passive)
H+ [outside] + Cytidine [third compartment] <=> H+ [inside] + Cytidine [inside]
  transport of cytidine [extraorganism-cytosol](secondary symport), rxn12413; also called transport of cytidine (secondary symport)
H+ [outside] + Deoxyadenosine [third compartment] <=> H+ [inside] + Deoxyadenosine [inside]
  transport of deoxyadenosine [extraorganism-cytosol](secondary symport), rxn12414; also called transport of deoxyadenosine (secondary symport)
H+ [outside] + Deoxycytidine [third compartment] <=> H+ [inside] + Deoxycytidine [inside]
  transport of deoxycytidine [extraorganism-cytosol](secondary symport), rxn12415; also called transport of deoxycytidine (secondary symport)
H+ [outside] + Deoxyguanosine [third compartment] <=> H+ [inside] + Deoxyguanosine [inside]
  transport of deoxyguanosine [extraorganism-cytosol](secondary symport), rxn12416; also called transport of deoxyguanosine (secondary symport)
H+ [outside] + Deoxyinosine [third compartment] <=> H+ [inside] + Deoxyinosine [inside]
  transport of deoxyinosine [extraorganism-cytosol](secondary symport), rxn12417; also called transport of deoxyinosine (secondary symport)
H+ [outside] + Deoxyuridine [third compartment] <=> H+ [inside] + Deoxyuridine [inside]
  transport of deoxyuridine [extraorganism-cytosol](secondary symport), rxn12418; also called transport of deoxyuridine (secondary symport)
H+ [outside] + Aminoethanol [third compartment] <=> H+ [inside] + Aminoethanol [inside]
  transport of ethanol-amine [extraorganism-cytosol](secondary symport), rxn12419; dG'0 0.0 +/- 0.8 kcal/mol (Group contribution); also called transport of ethanol-amine (secondary symport)
Fe [outside] <=> Fe [inside]
  transport of fe+2 [extraorganism-cytosol](passive), rxn12420; also called transport of fe+2 (passive)
Fe [outside] + H+ [third compartment] <=> Fe [inside] + H+ [inside]
  transport of fe+2 [extraorganism-cytosol](secondary symport), rxn12421; also called transport of fe+2 (secondary symport)
Formate [outside] + H+ [third compartment] <=> Formate [inside] + H+ [inside]
  transport of formate [extraorganism-cytosol](secondary symport), rxn12422; also called transport of formate (secondary symport)
H+ [outside] + Fumarate [third compartment] <=> H+ [inside] + Fumarate [inside]
  transport of fumarate [extraorganism-cytosol](secondary symport), rxn12423; also called transport of fumarate (secondary symport)
GLCN [outside] <=> GLCN [inside]
  transport of gluconate [extraorganism-cytosol](passive), rxn12424; BiGG GLCNtex; also called D-gluconate transport via diffusion; transport of gluconate (passive); obsolete duplicate of rxn08610
H+ [outside] + Glutarate [third compartment] <=> H+ [inside] + Glutarate [inside]
  transport of glutarate [extraorganism-cytosol](secondary symport), rxn12425; dG'0 0.0 +/- 1.0 kcal/mol (Group contribution); also called transport of glutarate (secondary symport)
Glycolate [inside] <=> Glycolate [outside]
  R_Ex15, rxn12426; dG'0 0.0 +/- 0.5 kcal/mol (Group contribution); BiGG GLYCLTtex; Rhea 29447, 29448, 29449, 29450; also called RXN0-5111.cp; glycolate transport via diffusion; nk; transport of glycolate (passive); obsolete duplicate of rxn08653, rxn28666, rxn31173, rxn31190, rxn34295
H+ [outside] + Guanosine [third compartment] <=> H+ [inside] + Guanosine [inside]
  transport of guanosine [extraorganism-cytosol](secondary symport), rxn12427; also called transport of guanosine (secondary symport)
H+ [outside] + Cytosine [third compartment] <=> H+ [inside] + Cytosine [inside]
  transport of cytosine [extraorganism-cytosol](secondary symport), rxn12428; also called transport of cytosine (secondary symport)
H+ [outside] + Purine [third compartment] <=> H+ [inside] + Purine [inside]
  transport of purine [extraorganism-cytosol](secondary symport), rxn12429; also called transport of purine (secondary symport)
BET [outside] <=> BET [inside]
  TRANS-RXN0-490.ce, rxn12430; MetaCyc TRANS-RXN0-490; BiGG GLYBtex; Rhea 28943, 28944, 28945, 28946; also called Glycine betaine transport via diffusion; transport of betaine (passive); obsolete duplicate of rxn08639
H+ [outside] + Nitrate [third compartment] <=> H+ [inside] + Nitrate [inside]
  transport of no3- [extraorganism-cytosol](secondary symport), rxn12431; also called transport of no3- (secondary symport)
Malonate [outside] + Na+ [outside] <=> Malonate [inside] + Na+ [inside]
  transport of malonate [extraorganism-cytosol](secondary symport), rxn12432; Rhea 33135, 33136, 33137, 33138; also called transport of malonate (secondary symport)
H+ [outside] + 4-Hydroxybenzoate [third compartment] <=> H+ [inside] + 4-Hydroxybenzoate [inside]
  transport of p-hydroxybenzoate [extraorganism-cytosol](secondary symport), rxn12433; also called transport of p-hydroxybenzoate (secondary symport)
H+ [outside] + cis,cis-Muconate [third compartment] <=> H+ [inside] + cis,cis-Muconate [inside]
  transport of cis,cis-muconate [extraorganism-cytosol](secondary symport), rxn12434; also called transport of cis,cis-muconate (secondary symport)
H+ [outside] + Benzoate [outside] <=> H+ [inside] + Benzoate [inside]
  transport of benzoate [periplasm-cytosol](secondary symport) irreversible, rxn12435; also called Benzoate proton symport; transport of benzoate (secondary symport) irreversible; transport of benzoate (secondary symport) reversible
Benzoate [inside] <=> Benzoate [outside]
  transport of benzoate [extraorganism-periplasm](passive), rxn12436; Rhea 32811, 32812, 32813, 32814; also called Benzoate transport. porin.; transport of benzoate (passive)
L-Arginine [outside] + H+ [third compartment] <=> L-Arginine [inside] + H+ [inside]
  transport of l-arginine [extraorganism-cytosol](secondary symport), rxn12437; also called transport of l-arginine (secondary symport)
H+ [outside] + Vanillate [third compartment] <=> H+ [inside] + Vanillate [inside]
  transport of vanillate [extraorganism-cytosol](secondary symport), rxn12438; also called transport of vanillate (secondary symport)
L-Aspartate [outside] + H+ [third compartment] <=> L-Aspartate [inside] + H+ [inside]
  transport of l-aspartate [extraorganism-cytosol](secondary symport), rxn12439; dG'0 0.0 +/- 1.0 kcal/mol (Group contribution); also called transport of l-aspartate (secondary symport)
H+ [outside] + XAN [third compartment] <=> H+ [inside] + XAN [inside]
  transport of xanthine [extraorganism-cytosol](secondary symport), rxn12440; also called transport of xanthine (secondary symport)
D-Mucic acid [outside] <=> D-Mucic acid [inside]
  transport of d-galactarate [extraorganism-cytosol](passive), rxn12441; MetaCyc TRANS-RXN0-203; BiGG GALCTtex; Rhea 28478, 28479, 28480, 28481; also called D-galactarte transport via diffusion; TRANS-RXN0-203.cp; Transport of D-galactarate; transport of d-galactarate (passive); obsolete duplicate of rxn08581, rxn29110
D-Glucarate [outside] <=> D-Glucarate [inside]
  transport of d-glucarate [extraorganism-cytosol](passive), rxn12442; BiGG GLCRtex; also called D-glucarate transport via diffusion; transport of d-glucarate (passive); obsolete duplicate of rxn08614
H2O [inside] + ATP [inside] + Toluol [outside] => ADP [inside] + Phosphate [inside] + H+ [inside] + Toluol [inside]
  transport of toluene [extraorganism-cytosol](primary active atp), rxn12443; dG'0 -6.3 +/- 0.1 kcal/mol (eQuilibrator); also called transport of toluene (primary active atp)
H+ [outside] + tricarballylate [third compartment] <=> H+ [inside] + tricarballylate [inside]
  transport of tricarballylate [extraorganism-cytosol](secondary symport), rxn12444; dG'0 0.0 +/- 1.1 kcal/mol (Group contribution); also called transport of tricarballylate (secondary symport)
H+ [outside] + Inosine [third compartment] <=> H+ [inside] + Inosine [inside]
  transport of inosine [extraorganism-cytosol](secondary symport), rxn12445; also called transport of inosine (secondary symport)
H+ [outside] + L-Malate [third compartment] <=> H+ [inside] + L-Malate [inside]
  transport of malate [extraorganism-cytosol](secondary symport) TDT family, rxn12446; dG'0 0.0 +/- 0.9 kcal/mol (Group contribution); also called transport of malate (secondary symport) DAACS family; transport of malate (secondary symport) TDT family
H+ [outside] + Malonate [third compartment] <=> H+ [inside] + Malonate [inside]
  transport of malonate [extraorganism-cytosol](secondary symport), rxn12447; dG'0 0.0 +/- 0.7 kcal/mol (Group contribution); also called transport of malonate (secondary symport)
H+ [inside] + Na+ [third compartment] <=> H+ [outside] + Na+ [inside]
  transport of na+ [extraorganism-cytosol](secondary antiport), rxn12448; also called transport of na+ (secondary antiport)
L-Phenylalanine [outside] + H+ [third compartment] <=> L-Phenylalanine [inside] + H+ [inside]
  transport of l-phenylalanine [extraorganism-cytosol](secondary symport), rxn12449; also called transport of l-phenylalanine (secondary symport)
Phosphate [outside] + H+ [third compartment] <=> Phosphate [inside] + H+ [inside]
  transport of phosphate [extraorganism-cytosol](secondary symport), rxn12450; also called transport of phosphate (secondary symport)
H+ [outside] + L-Proline [third compartment] <=> H+ [inside] + L-Proline [inside]
  transport of l-proline [extraorganism-cytosol](secondary symport), rxn12451; also called transport of l-proline (secondary symport)
Quinate [inside] <=> Quinate [outside]
  transport of quinate [extraorganism-periplasm](passive), rxn12452; Rhea 35195, 35196, 35197, 35198; also called Quinate transport via diffusion; transport of quinate (passive)
Sulfite [inside] <=> Sulfite [outside]
  TRANS-RXNBWI-115401.ce.maizeexp.SO3_SO3, rxn12453; BiGG SO3tex, SO3ti; also called sulfite transport (efflux); sulfite transport via diffusion; transport of so3-2 (passive); obsolete duplicate of rxn09260, rxn31935, rxn34077
H+ [outside] + suberate [third compartment] <=> H+ [inside] + suberate [inside]
  transport of suberate [extraorganism-cytosol](secondary symport), rxn12454; also called transport of suberate (secondary symport)
Succinate [outside] + H+ [third compartment] <=> Succinate [inside] + H+ [inside]
  transport of succinate [extraorganism-cytosol](secondary symport), rxn12455; dG'0 0.0 +/- 0.8 kcal/mol (Group contribution); also called transport of succinate (secondary symport)
H+ [outside] + L-Threonine [inside] <=> H+ [inside] + L-Threonine [third compartment]
  transport of l-threonine [cytosol-extraorganism](secondary antiport), rxn12456; dG'0 0.0 +/- 1.2 kcal/mol (Group contribution); also called transport of l-threonine (secondary antiport)
H+ [outside] + Thymidine [third compartment] <=> H+ [inside] + Thymidine [inside]
  transport of thymidine [extraorganism-cytosol](secondary symport), rxn12457; also called transport of thymidine (secondary symport)
L-Tryptophan [outside] + H+ [third compartment] <=> L-Tryptophan [inside] + H+ [inside]
  transport of l-tryptophan [extraorganism-cytosol](secondary symport), rxn12458; also called transport of l-tryptophan (secondary symport)
H+ [outside] + L-Tyrosine [third compartment] <=> H+ [inside] + L-Tyrosine [inside]
  transport of l-tyrosine [extraorganism-cytosol](secondary symport), rxn12459; also called transport of l-tyrosine (secondary symport)
H+ [outside] + Uridine [third compartment] <=> H+ [inside] + Uridine [inside]
  transport of uridine [extraorganism-cytosol](secondary symport), rxn12460; also called transport of uridine (secondary symport)
ATP [inside] + Spermine [outside] => ADP [inside] + Phosphate [inside] + Spermidine [inside]
  spermidine/putrescine ABC transporter permease protein, rxn12492; not balanced as written (MI:C:-3/H:-7/N:-1/O:1|CI:-2)
H+ [outside] + Fe+2 [third compartment] <=> H+ [inside] + Fe+2 [inside]
  transport of fe+2 [extraorganism-cytosol](secondary symport), rxn12504; also called transport of fe+2 (secondary symport)
2 H+ [inside] + Glycerol 2-phosphate [inside] => Carbamoylphosphate [outside] + 2 Glycerol 2-phosphate [outside]
  b-Glycerol phosphate transport in via proton symport, rxn12518; not balanced as written (MI:C:-4/H:-7/N:-1/O:-11/P:-2|CI:6)
2 H+ [outside] + Carbamoylphosphate [outside] <=> 2 H+ [inside] + Carbamoylphosphate [inside]
  Carbamoyl phosphate transport in via proton symport, rxn12519
H+ [outside] + D-Allose [outside] <=> H+ [inside] + D-Allose [inside]
  TRANS-RXNAVI-26524.ce.brachyexp.ALLOSE_ALLOSE, rxn12520; also called D-Allose transport via proton symport
H+ [outside] + D-Threonine [outside] <=> H+ [inside] + D-Threonine [inside]
  D-Threonine transport via proton symport, rxn12521; dG'0 0.0 +/- 1.2 kcal/mol (Group contribution)
H+ [outside] + 2-Oxobutyrate [outside] <=> H+ [inside] + 2-Oxobutyrate [inside]
  2-Oxobutanoate transport via proton symport, rxn12522; dG'0 0.0 +/- 0.9 kcal/mol (Group contribution); BiGG 2OBUTtex, 2OBUTtpp; also called 2-Oxobutanoate transport
H+ [outside] + ala-L-glu-L [outside] <=> H+ [inside] + ala-L-glu-L [inside]
  ala-L-glu-L transport via proton symport, rxn12523
H+ [outside] + alpha-Methyl-D-glucoside [outside] <=> H+ [inside] + alpha-Methyl-D-glucoside [inside]
  alpha-Methyl-D-glucoside transport via proton symport, rxn12524
H+ [outside] + MEK [outside] <=> H+ [inside] + MEK [inside]
  Methyl ethyl ketone transport via proton symport, rxn12525; dG'0 0.0 +/- 0.8 kcal/mol (Group contribution)
H+ [inside] + GLUM [outside] <=> H+ [outside] + GLUM [inside]
  D-Glucosamine transport via proton antiport, rxn12526
H+ [inside] + Lanthionine [outside] <=> H+ [outside] + Lanthionine [inside]
  Lanthionine transport via proton antiport, rxn12527
H+ [outside] + Acetylcysteine [outside] <=> H+ [inside] + Acetylcysteine [inside]
  Acetylcysteine transport via proton symport, rxn12528
H+ [outside] + Glycerol [outside] <=> H+ [inside] + Glycerol [inside]
  TRANS-RXNAVI-26524.ce.brachyexp.GLYCEROL_GLYCEROL, rxn12529; dG'0 0.0 +/- 1.3 kcal/mol (Group contribution); BiGG GLYCt2; also called Glycerol transport via proton symport; Glycerol:H+ symporter; glycerol transport via symport
H+ [outside] + D-Aspartate [outside] <=> H+ [inside] + D-Aspartate [inside]
  D-Aspartate transport via proton symport, rxn12530; dG'0 0.0 +/- 1.0 kcal/mol (Group contribution); BiGG ASPDt2pp; also called D-Aspartate transport in/out via proton symport
H+ [outside] + D-Methionine [outside] <=> H+ [inside] + D-Methionine [inside]
  D-Methionine transport via proton symport, rxn12531
H+ [outside] + Xylitol [outside] <=> H+ [inside] + Xylitol [inside]
  TRANS-RXNAVI-26524.ce.brachyexp.XYLITOL_XYLITOL, rxn12532; also called Xylitol transport via proton symport
H+ [inside] + Phenethylamine [outside] <=> H+ [outside] + Phenethylamine [inside]
  Phenethylamine transport via proton antiport, rxn12533
H+ [outside] + Djenkolate [outside] <=> H+ [inside] + Djenkolate [inside]
  L-Djenkolic acid transport via proton symport, rxn12534
H+ [outside] + Isethionate [outside] <=> H+ [inside] + Isethionate [inside]
  2-Hydroxyethanesulfonate transport via proton symport, rxn12535
H+ [outside] + sorbate [outside] <=> H+ [inside] + sorbate [inside]
  sorbate transport via proton symport, rxn12536
H+ [outside] + D-fructose-6-phosphate [outside] <=> H+ [inside] + D-fructose-6-phosphate [inside]
  D-Fructose 6-phosphate transport via proton symport, rxn12537
H+ [outside] + Tween 80 [outside] <=> H+ [inside] + Tween 80 [inside]
  Tween 80 transport via proton symport, rxn12538
GSH [outside] + H+ [outside] <=> GSH [inside] + H+ [inside]
  Glutathione transport via proton symport, rxn12539
H+ [outside] + Salicin [outside] <=> H+ [inside] + Salicin [inside]
  Salicin transport via proton symport, rxn12540; MetaCyc TRANS-RXN-246
H+ [outside] + Ethionine [outside] <=> H+ [inside] + Ethionine [inside]
  Ethionine transport via proton symport, rxn12541
H+ [outside] + gly-asn-L [outside] <=> H+ [inside] + gly-asn-L [inside]
  gly-asn-L transport via proton symport, rxn12542
2 H+ [outside] + sebacate [outside] <=> 2 H+ [inside] + sebacate [inside]
  Sebacic acid transport via proton symport, rxn12543
H+ [outside] + met-L-ala-L [outside] <=> H+ [inside] + met-L-ala-L [inside]
  met-L-ala-L transport via proton symport, rxn12544
3 H+ [outside] + 3-Oxalomalate [outside] <=> 3 H+ [inside] + 3-Oxalomalate [inside]
  3-Oxalomalate transport via proton symport, rxn12545
H+ [outside] + Lactitol dihydrate [outside] <=> H+ [inside] + Lactitol dihydrate [inside]
  Lactitol dihydrate transport via proton symport, rxn12546
H+ [outside] + 2',3'-Cyclic GMP [outside] <=> H+ [inside] + 2',3'-Cyclic GMP [inside]
  2',3'-Cyclic GMP transport via proton symport, rxn12547
H+ [outside] + Amylotriose [outside] <=> H+ [inside] + Amylotriose [inside]
  TRANS-RXNAVI-26524.ce.brachyexp.MALTOTRIOSE_MALTOTRIOSE, rxn12548; also called Maltotriose transport via proton symport
H+ [outside] + 4-Hydroxybenzoate [outside] <=> H+ [inside] + 4-Hydroxybenzoate [inside]
  4-Hydroxybenzoate transport via proton symport, rxn12549; also called 4-hydroxy benzoate reversible transport via proton symport
H+ [outside] + 2-Oxovalerate [outside] <=> H+ [inside] + 2-Oxovalerate [inside]
  2-Oxopentanoic acid transport via proton symport, rxn12550; dG'0 0.0 +/- 1.0 kcal/mol (Group contribution)
H+ [outside] + D-Lyxitol [outside] <=> H+ [inside] + D-Lyxitol [inside]
  TRANS-RXNAVI-26524.ce.brachyexp.CPD-355_CPD-355, rxn12551; also called D-Arabitol transport via proton symport
H+ [outside] + Gly-Met [outside] <=> H+ [inside] + Gly-Met [inside]
  Gly-Met transport via proton symport, rxn12552
H+ [outside] + Glycerone [outside] <=> H+ [inside] + Glycerone [inside]
  Glycerone transport via proton symport, rxn12553; dG'0 0.0 +/- 1.0 kcal/mol (Group contribution)
H+ [outside] + Taurine [outside] <=> H+ [inside] + Taurine [inside]
  Taurine transport via proton symport, rxn12554
H+ [outside] + Gly-Gln [outside] <=> H+ [inside] + Gly-Gln [inside]
  Gly-Gln transport via proton symport, rxn12555
H+ [outside] + Decanoate [outside] <=> H+ [inside] + Decanoate [inside]
  Decanoic acid transport via proton symport, rxn12556
2 H+ [outside] + S-Citramalate [outside] <=> 2 H+ [inside] + S-Citramalate [inside]
  (S)-2-Methylmalate transport via proton symport, rxn12557; dG'0 0.0 +/- 1.2 kcal/mol (Group contribution)
2 H+ [outside] + Ala-Leu [outside] <=> 2 H+ [inside] + Ala-Leu [inside]
  Ala-Leu transport via proton symport, rxn12558
H+ [outside] + butanesulfonate [outside] <=> H+ [inside] + butanesulfonate [inside]
  butanesulfonate transport via proton symport, rxn12559
H+ [outside] + Hypotaurine [outside] <=> H+ [inside] + Hypotaurine [inside]
  Hypotaurine transport via proton symport, rxn12560
H+ [outside] + 3-Hydroxyisobutyrate [outside] <=> H+ [inside] + 3-Hydroxyisobutyrate [inside]
  3-Hydroxy-2-methylpropanoate transport via proton symport, rxn12561; dG'0 0.0 +/- 0.8 kcal/mol (Group contribution)
2 H+ [outside] + Itaconate [outside] <=> 2 H+ [inside] + Itaconate [inside]
  Itaconate transport via proton symport, rxn12562
H+ [outside] + Acetamide [outside] <=> H+ [inside] + Acetamide [inside]
  Acetamide transport via proton symport, rxn12563
H+ [outside] + Biuret [outside] <=> H+ [inside] + Biuret [inside]
  Biuret transport via proton symport, rxn12564
H+ [outside] + 4-Hydroxybutanoate [outside] <=> H+ [inside] + 4-Hydroxybutanoate [inside]
  4-Hydroxybutanoic acid transport via proton symport, rxn12565; dG'0 0.0 +/- 0.9 kcal/mol (Group contribution)
H+ [outside] + 5-Aminopentanoate [outside] <=> H+ [inside] + 5-Aminopentanoate [inside]
  5-Aminopentanoate transport via proton symport, rxn12566; dG'0 0.0 +/- 1.2 kcal/mol (Group contribution); MetaCyc TRANS-RXN-384; also called 5-aminopentanaote:H+ symport
H+ [inside] + 3-Sulfinoalanine [outside] <=> H+ [outside] + 3-Sulfinoalanine [inside]
  3-Sulfino-L-alanine transport via proton antiport, rxn12567
2 H+ [outside] + Ala-Gln [outside] <=> 2 H+ [inside] + Ala-Gln [inside]
  Ala-Gln transport via proton symport, rxn12568
2 H+ [outside] + Malonate [outside] <=> 2 H+ [inside] + Malonate [inside]
  Malonate transport via proton symport, rxn12569; dG'0 0.0 +/- 0.7 kcal/mol (Group contribution)
H+ [outside] + N-Acetylmethionine [outside] <=> H+ [inside] + N-Acetylmethionine [inside]
  N-Acetylmethionine transport via proton symport, rxn12570
H+ [outside] + Quinate [outside] <=> H+ [inside] + Quinate [inside]
  Quinate transport via proton symport, rxn12571; also called Quinate/proton symport transport
2 H+ [outside] + Citraconate [outside] <=> 2 H+ [inside] + Citraconate [inside]
  2-Methylmaleate transport via proton symport, rxn12572
H+ [outside] + Epsilcapramine [outside] <=> H+ [inside] + Epsilcapramine [inside]
  6-Aminohexanoate transport via proton symport, rxn12573
H+ [outside] + D-Arabinose [outside] <=> H+ [inside] + D-Arabinose [inside]
  D-Arabinose transport via proton symport, rxn12574; Rhea 66428, 66429, 66430, 66431
H+ [outside] + D-glucose-6-phosphate [outside] <=> H+ [inside] + D-glucose-6-phosphate [inside]
  D-Glucose 6-phosphate transport via proton symport, rxn12575
H+ [outside] + gly-pro-L [outside] <=> H+ [inside] + gly-pro-L [inside]
  gly-pro-L transport via proton symport, rxn12576
H+ [outside] + Lipoamide [outside] <=> H+ [inside] + Lipoamide [inside]
  Lipoamide transport via proton symport, rxn12577
H+ [outside] + Ursin [outside] <=> H+ [inside] + Ursin [inside]
  Arbutin transport via proton symport, rxn12578; MetaCyc TRANS-RXN-247
H+ [outside] + Thyminose [outside] <=> H+ [inside] + Thyminose [inside]
  TRANS-RXNAVI-26524.ce.brachyexp.2-DEOXYRIBOSE_2-DEOXYRIBOSE, rxn12579; BiGG DRIBt2; also called Deoxyribose transport via proton symport; deoxyribose transport via proton symport
H+ [outside] + Phosphotyrosine [outside] <=> H+ [inside] + Phosphotyrosine [inside]
  Phosphotyrosine transport via proton symport, rxn12580
H+ [outside] + Mannan [outside] <=> H+ [inside] + Mannan [inside]
  Mannan transport via proton symport, rxn12581
H+ [outside] + Glucose-1-phosphate [outside] <=> H+ [inside] + Glucose-1-phosphate [inside]
  D-Glucose 1-phosphate transport via proton symport, rxn12582
H+ [outside] + Dulcose [outside] <=> H+ [inside] + Dulcose [inside]
  TRANS-RXNAVI-26524.ce.brachyexp.GALACTITOL_GALACTITOL, rxn12583; also called Galactitol transport via proton symport
H+ [outside] + Sulfanilic acid [outside] <=> H+ [inside] + Sulfanilic acid [inside]
  4-Aminobenzenesulfonate transport via proton symport, rxn12584
H+ [outside] + 2-Hydroxybutyrate [outside] <=> H+ [inside] + 2-Hydroxybutyrate [inside]
  2-hydroxybutyrate cotransport with proton, rxn12585; dG'0 0.0 +/- 0.8 kcal/mol (Group contribution); MetaCyc TRANS-RXN0-622; BiGG 2HBt2; also called 2-Hydroxybutanoic acid transport via proton symport; hydroxybutanoate:proton symport
H+ [inside] + Octopamine [outside] <=> H+ [outside] + Octopamine [inside]
  1-(4-Hydroxyphenyl)-2-aminoethanol transport via proton antiport, rxn12586
H+ [outside] + D-Mannitol [outside] <=> H+ [inside] + D-Mannitol [inside]
  TRANS-RXNAVI-26524.ce.brachyexp.MANNITOL_MANNITOL, rxn12587; BiGG U163; also called Mannitol transport via proton symport; Transport of mannitol
H+ [outside] + tricarballylate [outside] <=> H+ [inside] + tricarballylate [inside]
  tricarballylate transport in via proton symport, rxn12588; dG'0 0.0 +/- 1.1 kcal/mol (Group contribution); BiGG TCBt2; also called tricarballylate transport via proton symport
H+ [outside] + SALC [outside] <=> H+ [inside] + SALC [inside]
  Salicylate transport via proton symport, rxn12589
H+ [outside] + trans-4-Hydroxy-L-proline [outside] <=> H+ [inside] + trans-4-Hydroxy-L-proline [inside]
  trans-4-Hydroxy-L-proline transport via proton symport, rxn12590
2 H+ [outside] + Tartrate [outside] <=> 2 H+ [inside] + Tartrate [inside]
  (R,R)-Tartaric acid transport via proton symport, rxn12591; dG'0 -0.0 +/- 1.3 kcal/mol (Group contribution)
H+ [outside] + methanesulfonate [outside] <=> H+ [inside] + methanesulfonate [inside]
  Methanesulfonic acid transport via proton symport, rxn12592
H+ [outside] + Laminarin [outside] <=> H+ [inside] + Laminarin [inside]
  Laminarin transport via proton symport, rxn12593
2 H+ [outside] + Ala-His [outside] <=> 2 H+ [inside] + Ala-His [inside]
  Ala-His transport via proton symport, rxn12594
H+ [outside] + Tween 20 [outside] <=> H+ [inside] + Tween 20 [inside]
  Tween 20 transport via proton symport, rxn12595
H+ [outside] + Hexanoate [outside] <=> H+ [inside] + Hexanoate [inside]
  Hexanoic acid transport via proton symport, rxn12596; dG'0 0.0 +/- 1.1 kcal/mol (Group contribution); BiGG HEXt2rpp; also called hexanoate transport via proton symport, reversible; obsolete duplicate of rxn08714
2 H+ [inside] + Agmatine [outside] <=> 2 H+ [outside] + Agmatine [inside]
  Agmatine transport via proton antiport, rxn12597
H+ [outside] + CELB [outside] <=> H+ [inside] + CELB [inside]
  Cellobiose transport via proton symport, rxn12598
2 H+ [outside] + Mucic acid [outside] <=> 2 H+ [inside] + Mucic acid [inside]
  Galactarate transport via proton symport, rxn12599
H+ [outside] + gly-glu-L [outside] <=> H+ [inside] + gly-glu-L [inside]
  gly-glu-L transport via proton symport, rxn12600
H+ [outside] + L-Cysteate [outside] <=> H+ [inside] + L-Cysteate [inside]
  L-Cysteate transport via proton symport, rxn12602
H+ [outside] + L-Methionine S-oxide [outside] <=> H+ [inside] + L-Methionine S-oxide [inside]
  L-Methionine S-oxide transport via proton symport, rxn12603
H+ [outside] + Urocanate [outside] <=> H+ [inside] + Urocanate [inside]
  Urocanate transport via proton symport, rxn12604
H+ [outside] + Carnitine [outside] <=> H+ [inside] + Carnitine [inside]
  L-Carnitine transport via proton symport, rxn12605; BiGG CRNt2rpp; also called L-carnitine outward transport (H+ antiport); obsolete duplicate of rxn08262
H+ [outside] + 1,2-Propanediol [outside] <=> H+ [inside] + 1,2-Propanediol [inside]
  Propane-1,2-diol transport via proton symport, rxn12606; dG'0 0.0 +/- 0.9 kcal/mol (Group contribution)
H+ [inside] + Isobutylamine [outside] <=> H+ [outside] + Isobutylamine [inside]
  2-Methylpropanamine transport via proton antiport, rxn12607; dG'0 0.0 +/- 1.0 kcal/mol (Group contribution)
H+ [outside] + gly-asp-L [outside] <=> H+ [inside] + gly-asp-L [inside]
  gly-asp-L transport via proton symport, rxn12608
H+ [outside] + Thiourea [outside] <=> H+ [inside] + Thiourea [inside]
  Thiourea transport via proton symport, rxn12609
H+ [outside] + Glycerol 2-phosphate [outside] <=> H+ [inside] + Glycerol 2-phosphate [inside]
  Glycerol 2-phosphate transport via proton symport, rxn12610; dG'0 0.0 +/- 1.1 kcal/mol (Group contribution)
H+ [outside] + Chondroitin [outside] <=> H+ [inside] + Chondroitin [inside]
  Chondroitin transport via proton symport, rxn12611
2 H+ [outside] + N-Acetyl-L-glutamate [outside] <=> 2 H+ [inside] + N-Acetyl-L-glutamate [inside]
  N-Acetyl-L-glutamate transport via proton symport, rxn12612
H+ [outside] + D-Cysteine [outside] <=> H+ [inside] + D-Cysteine [inside]
  D-Cysteine transport via proton symport, rxn12613